Pathway: octopine degradation
Organism: Rhizobium meliloti (Ensifer meliloti) (Sinorhizobium meliloti)

Class: Opine metabolism

Member: Opine oxidase subunit A, gene ooxA, UniProt P72300, EC 1.-.-.-
  Cofactors: [2Fe-2S] cluster
  Function: Oxidative cleavage of octopine into L-arginine and pyruvate.
Member: Opine oxidase subunit B, gene ooxB, UniProt P72299, EC 1.-.-.-
  Function: Oxidative cleavage of octopine into L-arginine and pyruvate.
